A;F;Mis;N
Organism: Homo sapiens
Source: CancerGeneCensus, mutation type

Members (3):
- ASPM, DROSHA, PPM1D